Birc2 (MGI:MGI:1197009)
GO-CAM causal activity model. Organism: Mus musculus.

Annotated activities:
- Birc2 acts causally upstream of or within regulation of non-canonical NF-kappaB signal transduction [genetic interaction: PMID 18621737]
- Birc2 acts causally upstream of or within regulation of reactive oxygen species metabolic process [mutant phenotype: PMID 21052097]
- Birc2 acts causally upstream of or within negative regulation of necroptotic process [genetic interaction: PMID 21052097]
- Birc2 acts causally upstream of or within negative regulation of ripoptosome assembly involved in necroptotic process [genetic interaction: PMID 21052097]
- Birc2 acts causally upstream of or within positive regulation of protein polyubiquitination [genetic interaction: PMID 18621737]
- Birc2 acts causally upstream of or within placenta development [mutant phenotype: PMID 15640352]
- Birc2 acts causally upstream of or within cellular response to tumor necrosis factor [genetic interaction: PMID 18621737]
- Birc2 has protein binding; input Gas1 [physical interaction: PMID 11906213]